Organism: Streptococcus pyogenes serotype M1

Sub-pathway: (S)-lactate from pyruvate
Step 1 of 1: L-lactate dehydrogenase, gene ldh (SPy_1151), UniProt P65259, EC 1.1.1.27
  (S)-lactate + NAD(+) = pyruvate + NADH + H(+) [RHEA:23444]
  Regulation: Allosterically activated by fructose 1,6-bisphosphate (FBP).
  Location: Cytoplasm
  Evidence for the pathway: by sequence model

Pathway: pyruvate fermentation to lactate (fermentation) in Streptococcus pyogenes serotype M1.
